Category: Chromosome 15q13.3 Microdeletion Syndrome
Organism: Homo sapiens
Source: DisGeNet, disease

Members (2):
- CHRNA7, KLF13